DOCK1
Organism: Homo sapiens
Identifier: Q14185
Protein name: Dedicator of cytokinesis protein 1

Regulation collected from pathway and interaction resources:
- CRK (Adapter molecule crk) activates DOCK1 [Adhesome, BioGRID, Cui2007, DOMINO, HINT, HPRD, InnateDB, IntAct, KEGG, KEGG-MEDICUS, Lit-BM-17, SPIKE, Wang; PMID 10559471, 10592173, 11369773, 12615911, 15673687, 17474147, 17515907, 8657152, 8662907, 9591773, 9808620, 33961781, 35044719]
- RAC1 (Ras-related C3 botulinum toxin substrate 1) activates or inhibits DOCK1 [Adhesome, BioGRID, HINT, HPRD, IntAct, SPIKE, Wang; PMID 10592173, 12134158, 15247908, 15723800, 9808620, 17145710]
- SRC (Proto-oncogene tyrosine-protein kinase Src) acts on DOCK1 [Adhesome, DOMINO, REACH, SPIKE, Sparser; PMID 12615911, 17474147, 22080864, 22323579, 25022758, 31032735]
- CRKL (Crk-like protein) activates DOCK1 [Adhesome, Cui2007, HINT, Wang; PMID 10592173, 26496610, 33961781]
- EGFR (Epidermal growth factor receptor) activates DOCK1 [REACH, SIGNOR, Sparser; PMID 22323579, 23728337, 25022758]
- FYN (Tyrosine-protein kinase Fyn) acts on DOCK1 [Adhesome, DOMINO, REACH, SPIKE; PMID 17474147, 22323579]
- PRKACA (cAMP-dependent protein kinase catalytic subunit alpha) acts on DOCK1 [PhosphoSite; PMID 23728337, 25468898]
- AUTS2 (Autism susceptibility gene 2 protein) activates DOCK1 [SIGNOR; PMID 25533347]
- BCAR1 (Breast cancer anti-estrogen resistance protein 1) activates DOCK1 [Adhesome, HPRD, Wang; PMID 12615911]
- MAPK1 (Mitogen-activated protein kinase 1) acts on DOCK1 [SIGNOR, iPTMnet; PMID 22028470]
- PTK2 (Focal adhesion kinase 1) activates DOCK1 [Adhesome, Wang; PMID 12615911]
- SNX5 (Sorting nexin-5) activates DOCK1 [SIGNOR; PMID 18596235]
- AR (Androgen receptor) regulates transcription of DOCK1 [HTRIdb; PMID 20610535]
- FOXP3 (Forkhead box protein P3) regulates transcription of DOCK1 [HTRIdb; PMID 20554955]
- PTTG1 (Securin) induces transcription of DOCK1 [TRRUST; PMID 22081074]
- hsa-miR-155-5p targets the mRNA of DOCK1 [miRTarBase; PMID 24604078]
- Phosphorylation at Ser1250 by EGFR [REACH, SIGNOR, Sparser; PMID 23728337, 25022758]; PRKACA [PhosphoSite]
- Phosphorylation at Thr1772 by MAPK1 [SIGNOR; PMID 22028470]
- Binding partners, no direction known: ANKRD28 [Adhesome, DOMINO; PMID 19118547]; ELMO1 [Adhesome, BioGRID, HINT, HPRD, IntAct, KEGG, Lit-BM-17, SPIKE, Wang; PMID 11595183, 12134158, 15247908, 15723800, 16495483, 18768751, 20829512, 26186194, 20732417, 21930703, 30853625, 33961781, 26882976, 17145710]; GRB2 [Adhesome, HINT, IntAct, Lit-BM-17, SPIKE; PMID 12615911, 17474147, 20936779, 8657152, 33961781, 21706016]; MAP1LC3B [SPIKE; PMID 20562859]; NCK1 [DOMINO, SPIKE; PMID 17474147]; NCK2 [Adhesome, DOMINO, HPRD, Lit-BM-17, SPIKE, Wang; PMID 11240126, 16713569]; RHOG [HPRD, SPIKE, Wang; PMID 12879077, 17145710]

Intercellular roles and location: intracellular, transmembrane
NetPath pathways: Epidermal growth factor receptor (EGFR)